Valine Leucine and Isoleucine Metabolism in Salmonella pan-reactome
Subsystem of iYS1720, a genome-scale metabolic model of Salmonella pan-reactome. It holds 15 reactions and 17 genes.

- H+ + 2 Pyruvate => (S)-2-Acetolactate + CO2 in the cytosol. Acetolactate synthase (EC 2.2.1.6), encoded by (IlvN [STM3795] and IlvB [STM3796]) or (IlvG [STM3901] and IlvM [STM3902]).
- (R)-2,3-Dihydroxy-3-methylbutanoate + NADP+ <=> (S)-2-Acetolactate + H+ + NADPH in the cytosol. Ketol-acid reductoisomerase (2,3-dihydroxy-3-methylbutanoate) (EC 1.1.1.86, 1.1.1.383), encoded by IlvC [STM3909].
- (R)-2,3-Dihydroxy-3-methylbutanoate => 3-Methyl-2-oxobutanoate + H2O in the cytosol. Dihydroxy-acid dehydratase (2,3-dihydroxy-3-methylbutanoate) (EC 4.2.1.9), encoded by IlvD [STM3904].
- 3-Methyl-2-oxobutanoate + Acetyl-CoA + H2O => 3-Carboxy-3-hydroxy-4-methylpentanoate + CoA + H+ in the cytosol. 2-isopropylmalate synthase (EC 2.3.3.13), encoded by LeuA [STM0113].
- 2-Isopropylmaleate + H2O <=> 3-Carboxy-3-hydroxy-4-methylpentanoate in the cytosol. 2-isopropylmalate hydratase (EC 4.2.1.33), encoded by (LeuD [STM0110] and LeuC [STM0111]) or (None [STM0329] and None [STM0330]).
- 2-Oxoglutarate + L-Valine <=> 3-Methyl-2-oxobutanoate + L-Glutamate in the cytosol. Valine transaminase (EC 2.6.1.42, 2.6.1.6), encoded by IlvE [STM3903].
- 2-Oxoglutarate + L-Isoleucine <=> (S)-3-Methyl-2-oxopentanoate + L-Glutamate in the cytosol. Isoleucine transaminase (EC 2.6.1.42), encoded by IlvE [STM3903].
- 4-Methyl-2-oxopentanoate + L-Glutamate => 2-Oxoglutarate + L-Leucine in the cytosol. Leucine transaminase (irreversible) (EC 2.6.1.42, 2.6.1.6, 2.6.1.67), encoded by IlvE [STM3903] or TyrB [STM4248].
- 3-Carboxy-2-hydroxy-4-methylpentanoate + NAD+ => 3-Carboxy-4-methyl-2-oxopentanoate + H+ + NADH in the cytosol. 3-isopropylmalate dehydrogenase (EC 1.1.1.85), encoded by LeuB [STM0112].
- 3-Carboxy-4-methyl-2-oxopentanoate + H+ => 4-Methyl-2-oxopentanoate + CO2 in the cytosol. 2-Oxo-4-methyl-3-carboxypentanoate decarboxylation (EC 1.1.1.85), encoded by LeuB [STM0112].
- 3-Carboxy-2-hydroxy-4-methylpentanoate <=> 2-Isopropylmaleate + H2O in the cytosol. 3-isopropylmalate dehydratase (EC 4.2.1.33), encoded by (LeuD [STM0110] and LeuC [STM0111]) or (None [STM0329] and None [STM0330]).
- L-Threonine => 2-Oxobutanoate + Ammonium in the cytosol. L-threonine deaminase (EC 4.3.1.19), encoded by TdcB [STM3244] or SdaA [STM1826] or SdaB [STM2971] or IlvA [STM3905].
- 2-Oxobutanoate + H+ + Pyruvate => (S)-2-Aceto-2-hydroxybutanoate + CO2 in the cytosol. 2-aceto-2-hydroxybutanoate synthase (EC 2.2.1.6), encoded by (IlvN [STM3795] and IlvB [STM3796]) or (IlvG [STM3901] and IlvM [STM3902]).
- (S)-2-Aceto-2-hydroxybutanoate + H+ + NADPH <=> (R)-2,3-Dihydroxy-3-methylpentanoate + NADP+ in the cytosol. Ketol-acid reductoisomerase (2-Acetolactate) (EC 1.1.1.86), encoded by IlvC [STM3909].
- (R)-2,3-Dihydroxy-3-methylpentanoate => (S)-3-Methyl-2-oxopentanoate + H2O in the cytosol. Dihydroxy-acid dehydratase (2,3-dihydroxy-3-methylpentanoate) (EC 4.2.1.9), encoded by IlvD [STM3904].

Genes: IlvN, IlvB, IlvG, IlvM, IlvD, IlvE, LeuB, LeuD, LeuC, None, LeuA, IlvC, TyrB, TdcB, SdaA, SdaB, IlvA